A biochemical reaction

[Equation]
Alprostadil + NADP+ <=> (13E)-11alpha-Hydroxy-9,15-dioxoprost-13-enoate + NADPH + H+

[Compounds]
  NADPH (C00005, C21H30N7O17P3)
  NADP+ (C00006, C21H29N7O17P3)
  H+ (C00080, H)
  (13E)-11alpha-Hydroxy-9,15-dioxoprost-13-enoate (C04654, C20H32O5)
  Alprostadil (C04741, C20H34O5)

[Substrate-product pairs]
  NADPH / NADP+ (RC00001)
  (13E)-11alpha-Hydroxy-9,15-dioxoprost-13-enoate / Alprostadil (RC00241)

The reaction described above: (13E)-(15S)-11alpha,15-dihydroxy-9-oxoprost-13-enoate:NADP+ 15-oxidoreductase
KEGG reaction R04552

[Enzymes]
  15-hydroxyprostaglandin dehydrogenase (NADP+) (EC 1.1.1.197)

[Cross-references]
  RHEA: 11639
